Regulation of commissural axon pathfinding by SLIT and ROBO

Organism: Homo sapiens
Source: Reactome R-HSA-428542

Commissural axons project to the floor plate, attracted by the interaction of their DCC receptors with Netrin-1 (NTN1) produced by floor plate cells (Dickson and Gilestro 2006) and radial glia (Dominici et al. 2017, Varadarajan et al. 2017). Once an axon enters the floor plate, it must be efficiently expelled on the contralateral side. A switch from attraction to repulsion allows commissural axons to enter and then leave the CNS midline. Based on studies in Xenopus neurons and by yeast two hybrid screens, it is observed that the attractive response of axons to netrins is silenced by activation of ROBO. SLIT bound ROBO binds to DCC, preventing it from transducing an attractive response to netrin. The sensitivity of axons to the repulsive action of SLIT does not only depend on repulsive SLIT receptors (ROBO1 and ROBO2), but is also influenced by expression of ROBO3, a SLIT receptor that suppresses the activity of ROBO1 and ROBO2. Upon crossing the midline, commissural axons downregulate expression of ROBO3 and increase expression of ROBO1/ROBO2 (reviewed by Dickson and Gilestro, 2006). Two transcript variants of ROBO3, ROBO3.1 and ROBO3.2 are considered to play different roles in midline crossing. ROBO3.1 is expressed in the pre-crossing and crossing commissural axons, while ROBO3.2, generated by alternative splicing, is expressed after midline crossing and thought to block midline re-crossing (Chen et al. 2008). In addition to SLITs, a secreted ligand NELL2 also acts as an axonal guidance cue that, by acting through ROBO3 receptors, helps to steer commissural axons to the midline. Both ROBO3.1 and ROBO3.2 can bind to a secreted ligand NELL2. Pre-crossing commissural axons, which express ROBO3.1, are repelled by NELL2. Post-crossing axons, which express ROBO3.2 are not repelled by NELL2 (Jaworski et al. 2015). .
PMID: 28434801, 17029581, 18466743, 28445456, 26586761

Part of: Signaling by ROBO receptors

Steps, following the curated links (steps without a link are placed after those that make their inputs):

Step 1. ROBO3.1 binds DCC
Inputs: DCC:NTN1 + ROBO3.1
Outputs: ROBO3.1:DCC:NTN1
Location: plasma membrane
Based on studies in mice and biochemical studies with human DCC and mouse Robo3.1, ROBO3.1 (also known as ROBO3A.1) can bind to DCC both in the presence and absence of netrin-1 (NTN1). The two proteins interact via their intracellular domains through the P3 domain of DCC and the CC2 and CC3 motifs of ROBO3. Binding of ROBO3.1 to DCC apparently contributes to NTN1-mediated attraction of commissural axons to the midline (Zelina et al. 2014).
Where:
  DCC:NTN1 = complex of DCC, NTN1
  ROBO3.1:DCC:NTN1 = complex of DCC:NTN1, ROBO3.1
PMID: 25433640
Follows, from another pathway: DCC interaction with Netrin-1 (in DCC mediated attractive signaling); ROBO3.1 expression is stimulated by LHX2,(LHX9) (in Regulation of expression of SLITs and ROBOs)
Next: step 2

Step 2. SRC phosphorylates ROBO3.1 in response to NTN1
Inputs: ROBO3.1:DCC:NTN1 [plasma membrane] + ATP [cytosol]
Outputs: ADP [cytosol] + p-Y1019-ROBO3.1:DCC:NTN1 [plasma membrane]
Enzyme or catalyst: MyrG-p-Y419-SRC [plasma membrane], protein tyrosine kinase activity (active unit: MyrG-p-Y419-SRC) (EC 2.7.10.2)
In response to NTN1 (netrin-1)-mediated activation of DCC, based on mouse studies, SRC phosphorylates ROBO3.1 on a conserved tyrosine Y1019. The mechanism of SRC recruitment to ROBO3.1 in response to NTN1 is not known (Zelina et al. 2014). The biological significance of SRC-mediated phosphorylation of ROBO3.1 is not known.
Where:
  p-Y1019-ROBO3.1:DCC:NTN1 = complex of DCC:NTN1, p-Y1019-ROBO3.1
  p-Y1019-ROBO3.1: with O4'-phospho-L-tyrosine at 1019
  MyrG-p-Y419-SRC: with N-myristoylglycine at 2, O4'-phospho-L-tyrosine at 419
PMID: 25433640

Step 3. ROBO3.1 antagonizes ROBO1/ROBO2 to allow floor plate crossing
Inputs: ROBO2,(ROBO1) + ROBO3.1
Outputs: ROBO2,(ROBO1):ROBO3.1
Location: plasma membrane
ROBO3 antagonizes ROBO1/ROBO2 function to prevent their response to SLIT, thus allowing cells that are expressing ROBO1/ROBO2 to progress towards and across the floor plate. Exactly how ROBO3 interferes with ROBO1/ROBO2 function is not yet clear (Chen et al. 2008). It was shown that ROBO3 isoform ROBO3.1 reduces the amount of ROBO1 and ROBO2 at the cell surface and suggested that ROBO3.1 acts by directing ROBO1 and ROBO2 to late endosome- and lysosome-dependent degradation pathway (Li et al. 2014). Direct binding of ROBO3.1 to ROBO2 was demonstrated (Li et al. 2014).
During commissural axon midline crossing in Drosophila, Robo1 signaling can also be antagonized with Robo2 expressed in trans. Extracellular domains of Robo1 and Robo2 may interact through their Ig domains, preventing Robo1 activation by Slits and interfering with axon repulsion (Evans et al. 2015).
Where:
  ROBO2,(ROBO1) = any of ROBO2, ROBO1
  ROBO2,(ROBO1):ROBO3.1 = complex of ROBO2,(ROBO1), ROBO3.1
PMID: 26186094, 24936616, 18466743
Follows, from another pathway: ROBO1 gene expression is inhibited by LHX2 (in Regulation of expression of SLITs and ROBOs); ROBO2 gene transcription is stimulated by HOXA2 and inhibited by LHX2 (in Regulation of expression of SLITs and ROBOs); ROBO3.1 mRNA translation is positively regulated by MSI1 (in Regulation of expression of SLITs and ROBOs)

Step 4. DCC interaction with ROBO1
Inputs: ROBO1:SLIT + DCC
Outputs: DCC:ROBO1:SLIT
Location: plasma membrane
DCC and ROBO1 heterodimerize via conserved sequence elements in their cytoplasmic domains, namely CC1 (conserved cytoplasmic region1) in ROBO1 and P3 in DCC. The formation of this complex is dependent on the previous interaction between ROBO and its ligand (SLIT). This physical interaction between ROBO:SLIT and DCC silences the attractive effect of Netrin:DCC and regulates the midline crossing of axons.
From the analysis of multiple double mutant combinations of the ROBO:SLIT and Netrin:DCC receptor-ligand pairs, it was deduced that ROBO repulsion on its own is sufficient to prevent commissural axons from re-crossing the midline, and that Netrin:DCC is not the only source of attraction at the midline (Garbe and Bashaw 2007).
Where:
  ROBO1:SLIT = complex of ROBO1, SLIT
  SLIT = any of SLIT1, SLIT2(31-1529), SLIT3
  DCC:ROBO1:SLIT = complex of ROBO1:SLIT, DCC
PMID: 17392474
Follows, from another pathway: ROBO2 binds SLIT2 (in Signaling by ROBO receptors); ROBO1,ROBO2 bind SLIT3 (in Signaling by ROBO receptors); SLIT1 binds ROBO1,(ROBO2) (in Regulation of cortical dendrite branching)

Step 5. ROBO3 binds NELL2
Inputs: ROBO3 [plasma membrane] + NELL2 [extracellular region]
Outputs: NELL2:ROBO3 [plasma membrane]
Based on studies in mice, ROBO3 isoforms ROBO3.1 and ROBO3.2 bind to a secreted ligand NELL2 (neural epidermal growth factor-like-like 2). This interaction involves the EGF-like domains of NELL2 and the FN3 (FNIII) domain of ROBO3. Pre-crossing commissural axons which express ROBO3.1 are repelled by NELL2. Post-crossing axons, which express ROBO3 isoform ROBO3.2 are not repelled by NELL2, despite interaction between ROBO3.2 and NELL2. NELL1 can also bind to both ROBO3.1 and ROBO3.2, but since NELL1 is not expressed in mouse spinal cord during commissural axon guidance, these interactions are not considered to be physiologically relevant. ROBO1 and ROBO2 do not interact with NELL proteins (Jaworski et al. 2015).
Where:
  ROBO3 = any of ROBO3.1, ROBO3.2
  NELL2:ROBO3 = complex of ROBO3, NELL2
PMID: 26586761
Follows, from another pathway: ROBO3.1 mRNA translation is positively regulated by MSI1 (in Regulation of expression of SLITs and ROBOs); Translation of ROBO3.2 mRNA is negatively regulated by NMD (in Regulation of expression of SLITs and ROBOs)

Members (10): DCC, NELL2, NTN1, ROBO1, ROBO2, ROBO3, SLIT1, SLIT2, SLIT3, SRC